Globoside GalGalGb3Cer (t18:0)
==============================

SwissLipids class SLM:000758228.
Synonyms: alpha-D-Gal-(1->3)-alpha-D-Gal-(1->3)-alpha-D-Gal-(1->4)-beta-D-Gal-(1->4)-beta-D-Glc-(1<->1')-ceramide(t18:0)
Parent class: Globoside GalGalGb3Cer
Formula: C49H88NO29R
SMILES: [C@@H]1([C@@H]([C@H]([C@@H]([C@H](O1)CO)O[C@H]2[C@@H]([C@H]([C@H]([C@H](O2)CO)O[C@@H]3[C@@H]([C@H]([C@H]([C@H](O3)CO)O)O[C@@H]4[C@@H]([C@H]([C@H]([C@H](O4)CO)O)O[C@@H]5[C@@H]([C@H]([C@H]([C@H](O5)CO)O)O)O)O)O)O)O)O)O)OC[C@@H]([C@@H]([C@@H](CCCCCCCCCCCCCC)O)O)NC(=O)*
ChEBI: CHEBI:141036
Lipid structures in the class: 85